5,6-dihydrocyclopenta-1,2-dithiole-3-thione
organism not stated, Comparative Toxicogenomics Database, MeSH C522589

Interactions in context:
- 5,6-dihydrocyclopenta-1,2-dithiole-3-thione results in increased activity of and results in decreased ubiquitination of NFE2L2 protein (PMID 22558124)
